NEURL1B (Homo sapiens): relations recorded in Comparative Toxicogenomics Database
Pathway Commons computed the links between genes from records about chemicals. Many just mean that two genes share a chemical or a treatment in the cited papers.

NEURL1B has its expression controlled by INS [PMID 28628672]; NOG [PMID 27188386]; TGFB1 [PMID 30165855].
NEURL1B has its state changed by AQP7 [PMID 11972053, 32406909]; AQP9 [PMID 11972053, 19341753, 32406909]; AS3MT [PMID 28537708, 32406909]; CTSL [PMID 23968587, 32406909]; GSTO1 [PMID 16930657, 32406909]; PNP [PMID 12928150, 19248796, 32406909]; SLCO1B1 [PMID 16479312, 32406909].
NEURL1B is affected by 17beta-estradiol [PMID 30165855]; 3-isobutyl-1-methyl-7H-xanthine [PMID 28628672]; Aflatoxin B2 alpha [PMID 30157460]; Enterolactone [PMID 19167446]; Licochalcone B [PMID 33647349]; N(alpha)-methyl-L-tryptophan [PMID 31054353]; N-Nitrosopyrrolidine [PMID 32234424]; S-(1,2-dichlorovinyl)-L-cysteine [PMID 35811015]; aflatoxin B1 [PMID 21632981, 27153756, 30157460]; aristolochic acid A [PMID 33212167]; arsenite(3-) [PMID 32406909]; benzo[a]pyrene [PMID 21632981, 27901495, 32417428]; benzo[a]pyrene diol epoxide I [PMID 20382639]; benzo[e]pyrene [PMID 30157460]; bisphenol A [PMID 25181051, 29097150, 30816183, 33670352, 36232920]; cisplatin [PMID 27392435]; coumestrol [PMID 19167446]; dexamethasone [PMID 28628672]; diallyl trisulfide [PMID 34995734]; dinophysistoxin 1 [PMID 28939011]; dorsomorphin [PMID 27188386]; entinostat [PMID 27188386]; enzalutamide [PMID 30940724]; formaldehyde [PMID 23649840]; hydroquinone [PMID 29221148].
NEURL1B is affected by indometacin [PMID 28628672]; lipopolysaccharide [PMID 35811015]; methapyrilene [PMID 30157460]; methylarsonous acid [PMID 23487506]; phenylmercury acetate [PMID 26272509, 27188386]; propanal [PMID 26079696]; silicon dioxide [PMID 25895662]; sodium arsenite [PMID 29301061]; sunitinib [PMID 31533062]; trichostatin A [PMID 24935251, 26272509, 27188386]; triclosan [PMID 30510588]; valproic acid [PMID 23179753, 24935251, 25979313]; vorinostat [PMID 27188386].
NEURL1B is in a complex with G3BP1.